The FF Fusogen (FFF) Family (TC 1.N.4)
======================================

Transporter Classification Database family. Class 1: Channels/Pores; subclass 1.N: .

The FFF (Also called EFF-AFF) family of proteins mediates myoblast fusion (Smurova and Podbilewicz 2016). FFFs are essential to fuse cells in the skin, reproductive, excretory, digestive and nervous systems in nematodes. EFF-1 (Epithelial Fusion Failure 1), a member of the FFF family, is a type I membrane glycoprotein that is essential for most cell fusions in C. elegans (Pérez-Vargas et al. 2014). The crystal structure of EFF-1 ectodomain reveals striking structural similarity to class II fusion glycoproteins from enveloped viruses (e.g. dengue and rubella) that mediate virus to cell fusions. Smurova and Podbilewicz 2016 found EFF-1 to be present on the plasma membrane and in RAB-5-positive early endosomes, with EFF-1 recycling between these 2 cell compartments. Only when EFF-1 proteins transiently arrive to the surfaces of 2 adjacent cells do they dynamically interact in trans and mediate membrane fusion. Reviewed by Hernández and Podbilewicz 2017. EFF-1 is continuously internalized by receptor-mediated endocytosis via the activity of 2 small GTPases: RAB-5 and Dynamin. Smurova and Podbilewicz 2016 proposed a model that explains how EFF-1 endocytosis together with interactions in trans can control cell-cell fusion. Kontani and Rothman 2005 and Kontani et al. 2005 showed that vacuolar ATPase (vATPase) mutations result in EFF-1-dependent hyperfusion (Kontani and Rothman 2005). Smurova and Podbilewicz 2016 proposed that vATPase is required for normal degradation of EFF-1. Failure to degrade EFF-1 results in delayed hyperfusion and mislocalization to organelles that appear to be recycling endosomes. EFF-1 is also required to fuse neurons as part of the repair mechanism following injury and to prune dendrites. Possibly EFF-1 regulates neuronal tree-like structures via endocytosis. Thus, endocytosis of cell-cell fusion proteins mzy function to prevent merging of cells and to sculpt organs and neurons.